# Apraglutide sodium (JAN)
KEGG drug D12904

Properties:
* Formula: C172H263N43O52.Na3
* Exact mass: 3831.8950
* Mol weight: 3834.15
* Type: Modified peptide

Efficacy:
* Glucagon-like peptide 2 receptor agonist

Targets:
* GLP2R

Pathways of the targets:
* Neuroactive ligand-receptor interaction (hsa04080)

Classification:
* Anatomical Therapeutic Chemical (ATC) classification > A ALIMENTARY TRACT AND METABOLISM > A16 OTHER ALIMENTARY TRACT AND METABOLISM PRODUCTS > A16A OTHER ALIMENTARY TRACT AND METABOLISM PRODUCTS > A16AX Various alimentary tract and metabolism products > A16AX27 Apraglutide
* Target-based classification of drugs > G Protein-coupled receptors > Secretin receptor family > Glucagon > GLP2R

Comment:
* ATC code: A16AX27
* Chemical structure group: DG03309

Cross-references:
* CAS: 2584897-68-5
* PubChem: 497621317
